MNXR119320: reaction in the MetaNetX namespace

Reaction: 4-sulfanylbutanoate (MNXM147831) + O2 (MNXM735438) = 4-oxo-4-sulfanylbutanoate (MNXM147836) + H2O (WATER)
Mass and charge balanced.
EC numbers: 1.13.12

The same reaction in each source database:
- MetaCyc RXN-15368: 4-sulfanylbutanoate + dioxygen => 4-oxo-4-sulfanylbutanoate + H2O
- ModelSEED rxn46040: O2 + 4-mercaptobutanoate = H2O + H+ + 4-oxo-4-sulfanylbutanoate
